# alpha-agglutinin
KEGG ortholog K19898
Symbol: SAG1, AGAL1

[Functional classification]
KEGG Orthology (KO) > Brite Hierarchies > Protein families: signaling and cellular processes > Glycosylphosphatidylinositol (GPI)-anchored proteins
Glycosylphosphatidylinositol (GPI)-anchored proteins > Others

[Genes in model organisms]
Saccharomyces cerevisiae (budding yeast): SAG1

[References]
de Nobel H et al. Identification of a ligand-binding site in an immunoglobulin fold domain of the Saccharomyces cerevisiae adhesion protein alpha-agglutinin. Mol Biol Cell 7:143-53 (1996) PMID:8741846
